Pathway figure: Piezo1 Channels as Force Sensors in Mechanical Force-Related Chronic Inflammation
Paper: Piezo1 Channels as Force Sensors in Mechanical Force-Related Chronic Inflammation. Hailin Liu, et al. Front Immunol. 2022;13:816149. PMC8826255, F5
Possible Homo sapiens genes, matched automatically to the figure's text: PIEZO1, PTK2, IL6, MAPK1, MAPK3, MAPK11, MAPK12, MAPK13, MAPK14, MAPK8, MAPK9, MAPK10, CRK, AIMP2, GRAP2, AHSA1, POLDIP2

Caption: Schematic diagram of the mechanism of action of Piezo1 in myocardial fibrosis. Piezo1 helps cardiomyocytes transduce mechanical stretch into intracellular Ca2+signaling and ROS signaling, and mechanical overload leads to increased Piezo1 expression in cardiomyocytes, ultimately leading to cardiomyopathy. In vitro, mechanical stretch-induced fibroblast Piezo1 opening and promoted IL-6 mRNA expression through the MAPKP38 signaling pathway. Mechanical stretch induces fibroblasts to increase ECM secretion, and increased matrix stiffness may further upregulate Piezo1 expression and promote fibrosis progression.
